Organism: Bacillus subtilis (strain 168)

Sub-pathway: pyridoxine 5'-phosphate from D-erythrose 4-phosphate
Step 3 of 5: Phosphoserine aminotransferase, gene serC (BSU10020), UniProt P80862, EC 2.6.1.52
  O-phospho-L-serine + 2-oxoglutarate = 3-phosphooxypyruvate + L-glutamate [RHEA:14329]
  4-(phosphooxy)-L-threonine + 2-oxoglutarate = (R)-3-hydroxy-2-oxo-4-phosphooxybutanoate + L-glutamate [RHEA:16573]
  Cofactors: pyridoxal 5'-phosphate
  Location: Cytoplasm

Pathway: pyridoxine 5'-phosphate biosynthesis (cofactor biosynthesis) in Bacillus subtilis (strain 168).
